1-(4-((2-(2-aminopyrimidin-5-yl)-7-methyl-4-morpholinothieno(3,2-d)pyrimidin-6-yl)methyl)piperazin-1-yl)-2-hydroxypropan-1-one
Canis lupus familiaris, Comparative Toxicogenomics Database, MeSH C569670

Interactions in context:
- ABCB1 protein results in increased transport of 1-(4-((2-(2-aminopyrimidin-5-yl)-7-methyl-4-morpholinothieno(3,2-d)pyrimidin-6-yl)methyl)piperazin-1-yl)-2-hydroxypropan-1-one (PMID 22696419)
- ABCG2 protein results in increased transport of 1-(4-((2-(2-aminopyrimidin-5-yl)-7-methyl-4-morpholinothieno(3,2-d)pyrimidin-6-yl)methyl)piperazin-1-yl)-2-hydroxypropan-1-one (PMID 22696419)
